Pnpla2 (MGI:MGI:1914103)
GO-CAM causal activity model. Organism: Mus musculus.

Annotated activities:
- Pnpla2 acts causally upstream of or within lipid catabolic process [mutant phenotype: PMID 26427354]
- Pnpla2 acts causally upstream of or within triglyceride catabolic process [mutant phenotype: PMID 17074755]
- Pnpla2 acts causally upstream of or within lipid droplet organization (occurs in fibroblast) [mutant phenotype: PMID 23297223]
Other statements:
- Pnpla2 (located in cytosol) [direct assay: PMID 17074755]